Published model iMO1056: Tetrahydrobiopterin
Organism: Pseudomonas aeruginosa PAO1
1 reaction and 1 gene.
The model file names no subsystems; reactions are grouped by the subsystem or pathway that their identifiers have in BiGG, VMH, KEGG or MetaCyc, so a group may be only a fragment of its pathway.

1. 6-pyruvoyltetrahydropterin synthase, EC 4.2.3.12
   2-Amino-4-hydroxy-6-(erythro-1,2,3-trihydroxypropyl)dihydropteridine triphosphate => 6-Pyruvoyl-5,6,7,8-tetrahydropterin + Inorganic triphosphate  (cytosol)
   Genes: PA2666